Rutin (Bioflavonoid) as Cell Signaling Pathway Modulator: Prospects in Treatment and Chemoprevention
Rutin (Bioflavonoid) as Cell Signaling Pathway Modulator: Prospects in Treatment and Chemoprevention. Pratibha Pandey, et al. Pharmaceuticals (Basel). 2021 Nov;14(11):1069. PMC8621917, F2

Mechanism associated with the anticancer potential of rutin via the targeting of numerous molecular signaling pathways.

Automatic matches of the figure's words to Homo sapiens gene names (unchecked): BAD, MTOR, STAT3, GSK3B, CTNNB1
Automatic matches of the figure's words to Mus musculus gene names (unchecked): Bad, Mtor, Stat3, Gsk3b, Ctnnb1
